Reaction: CDP-choline + 1-O-alkyl-2-acyl-sn-glycerol = CMP + 1-Radyl-2-acyl-sn-glycero-3-phosphocholine
Mass and charge balanced.
Compounds:
- CDP-choline (MNXM1103046; chebi:58779), C14H25N4O11P2, charge -1, SMILES C[N+](C)(C)CCOP(=O)([O-])OP(=O)([O-])OC[C@H]1O[C@@H](N2C=CC(N)=NC2=O)[C@H](O)[C@@H]1O
- 1-O-alkyl-2-acyl-sn-glycerol (MNXM741340; chebi:52595), C4H6O4*2, charge 0, SMILES [*]OC[C@H](CO)OC([*])=O
- CMP (MNXM1103302; chebi:60377), C9H12N3O8P, charge -2, SMILES NC1=NC(=O)N([C@@H]2O[C@H](COP(=O)([O-])[O-])[C@@H](O)[C@H]2O)C=C1
- 1-Radyl-2-acyl-sn-glycero-3-phosphocholine (MNXM1105954; keggC:C05212), C9H19NO7P*2, charge 1, SMILES [*]OC[C@H](COP(=O)(O)OCC[N+](C)(C)C)OC([*])=O

The same reaction in each source database:
- KEGG: 1-Alkyl-2-acylglycerol + CDP-choline <=> 1-Radyl-2-acyl-sn-glycero-3-phosphocholine + CMP

Names: diacylglycerol cholinephosphotransferase
EC numbers: 2.7.8.2 (diacylglycerol cholinephosphotransferase)
Source identifiers: KEGG R07389
MetaNetX MNXR192356
